brassinolide biosynthesis II

Organisms with evidence: Arabidopsis thaliana col
Source: MetaCyc

Reactions in order:
1. campesterol => campest-4-en-3β-ol (EC 5.3.3.1; RXN-709)
   enzyme: Δ5-Δ4-isomerase, gene not recorded
2. campest-4-en-3β-ol + NAD+ => campest-4-en-3-one + NADH + H+ (EC 1.1.1.357; RXN-710)
   enzyme: 3β-hydroxysteroid dehydrogenase, gene not recorded
3. H+ + campest-4-en-3-one + NADPH => (5α)-campestan-3-one + NADP+ (EC 1.3.1.22; RXN-711)
   enzyme: campest-4-en-3-one,NADPH:steroid 5α-reductase [Arabidopsis thaliana], encoded by DET2 (At2g38050)
4. (5α)-campestan-3-one + a reduced unknown electron carrier => campestanol + an oxidized unknown electron carrier (EC 1.1.-.-; RXN-712)
   no enzyme is linked to this step in the database
5. campestanol + oxygen + a reduced [NADPH-hemoprotein reductase] => 6-deoxocathasterone + H2O + an oxidized [NADPH-hemoprotein reductase] (EC 1.14.14.178; RXN-773)
   enzyme: campestanol hydroxylase [Arabidopsis thaliana], encoded by CYP90B1 (At3g50660)
6. 6-deoxocathasterone + oxygen + a reduced [NADPH-hemoprotein reductase] => 6-deoxoteasterone + H2O + an oxidized [NADPH-hemoprotein reductase] (EC 1.14.14.147; RXN-774)
   enzyme: 6-deoxocathasterone hydroxylase [Arabidopsis thaliana], encoded by CYP90A1 (At5g05690)
7. 6-deoxoteasterone + oxygen + a reduced [NADPH-hemoprotein reductase] => 3-dehydro-6-deoxoteasterone + 2 H2O + an oxidized [NADPH-hemoprotein reductase] (EC 1.14.19.79; RXN-775)
   enzyme: 6-deoxoteasterone 3-dehydrogenase, gene not recorded
8. campesterol + oxygen + a reduced [NADPH-hemoprotein reductase] => (22α)-hydroxy-campesterol + H2O + an oxidized [NADPH-hemoprotein reductase] (EC 1.14.14.178; RXN-4225)
   enzyme: campesterol,NADPH:oxygen oxidoreductase [Arabidopsis thaliana], encoded by CYP90B1 (At3g50660)
9. (22α)-hydroxy-campesterol + oxygen + a reduced [NADPH-hemoprotein reductase] => (22α)-hydroxy-campest-4-en-3-one + 2 H2O + an oxidized [NADPH-hemoprotein reductase] (EC 1.14.19.79; RXN-4226)
   enzyme: (22S)-22-hydroxycampesterol 3-dehydrogenase [Arabidopsis thaliana], encoded by SAX1
10. (22α)-hydroxy-campest-4-en-3-one + a reduced [NADPH-hemoprotein reductase] + oxygen => (22R,23R)-22,23-dihydroxy-campest-4-en-3-one + an oxidized [NADPH-hemoprotein reductase] + H2O (EC 1.14.14.147; RXN-11530)
   enzyme: (22S)-22-hydroxy-campest-4-en-3-one C-23 hydroxylase [Arabidopsis thaliana], encoded by CYP90D1 (At3g13730), CYP90C1 (At4g36380)
11. (22R,23R)-22,23-dihydroxy-campest-4-en-3-one + NADPH + H+ => 3-dehydro-6-deoxoteasterone + NADP+ (EC 1.3.1.22; RXN-11534)
   enzyme: (22R,23R)-22,23-dihydroxy-campest-4-en-3-one 4-dehydrogenase, gene not recorded
12. H+ + (22α)-hydroxy-campest-4-en-3-one + NADPH => (22S,24R)-22-hydroxy-5α-ergostan-3-one + NADP+ (EC 1.3.1.22; RXN-4229)
   enzyme: 22α-hydroxy-campest-4-en-3-one,NADPH:steroid 5α-reductase [Arabidopsis thaliana], encoded by DET2 (At2g38050)
   follows step 9
13. (22S,24R)-22-hydroxy-5α-ergostan-3-one + oxygen + a reduced [NADPH-hemoprotein reductase] => 3-dehydro-6-deoxoteasterone + an oxidized [NADPH-hemoprotein reductase] + H2O (EC 1.14.14.147; RXN-11101)
   enzyme: (22S)-22-hydroxy-5alpha-campestan-3-one C-23 hydroxylase [Arabidopsis thaliana], encoded by CYP90C1 (At4g36380), CYP90D1 (At3g13730)
14. 3-dehydro-6-deoxoteasterone + a reduced unknown electron carrier => 6-deoxotyphasterol + an oxidized unknown electron carrier (EC 1.1.99.M2; RXN-776)
   no enzyme is linked to this step in the database
   follows step 11, 7
15. a reduced unknown electron carrier + (22S,24R)-22-hydroxy-5α-ergostan-3-one => 3-epi-6-deoxocathasterone + an oxidized unknown electron carrier (EC 1.1.99.M2; RXN-11532)
   no enzyme is linked to this step in the database
   follows step 12
16. 3-epi-6-deoxocathasterone + a reduced [NADPH-hemoprotein reductase] + oxygen => 6-deoxotyphasterol + an oxidized [NADPH-hemoprotein reductase] + H2O (EC 1.14.14.147; RXN-11531)
   enzyme: 3-epi-6-deoxocathasterone C-23 hydroxylase [Arabidopsis thaliana], encoded by CYP90D1 (At3g13730), CYP90C1 (At4g36380)
17. 6-deoxotyphasterol + oxygen + a reduced [NADPH-hemoprotein reductase] => 6-deoxocastasterone + H2O + an oxidized [NADPH-hemoprotein reductase] (EC 1.14.14.M54; RXN-777)
   enzyme: 6-deoxotyphasterol C-23 hydroxylase [Arabidopsis thaliana], encoded by CYP90C1 (At4g36380), CYP90D1 (At3g13730)
   follows step 14
18. 6-deoxocastasterone + oxygen + a reduced [NADPH-hemoprotein reductase] => 6α-hydroxy-castasterone + H2O + an oxidized [NADPH-hemoprotein reductase] (EC 1.14.14; RXN-778)
   enzyme: 6-deoxocastasterone 6-hydroxylase [Arabidopsis thaliana], encoded by CYP85A2 (At3g30180), CYP85A1 (At5g38970)
19. 6α-hydroxy-castasterone + a reduced [NADPH-hemoprotein reductase] + oxygen => castasterone + an oxidized [NADPH-hemoprotein reductase] + 2 H2O (EC 1.14.19; RXN-779)
   enzyme: 6α-hydroxy-castasterone 6-dehydrogenase [Arabidopsis thaliana], encoded by CYP85A2 (At3g30180)
   enzyme: 6-hydroxy-castasterone 6-dehydrogenase [Arabidopsis thaliana], encoded by CYP85A1 (At5g38970)
   enzyme: castasterone synthase [Solanum lycopersicum], encoded by CYP85A3 (Q50LE0)
20. castasterone + a reduced [NADPH-hemoprotein reductase] + oxygen => brassinolide + an oxidized [NADPH-hemoprotein reductase] + H2O (EC 1.14.14.180; RXN-720)
   enzyme: brassinolide synthase [Solanum lycopersicum], encoded by CYP85A3 (Q50LE0)
   enzyme: brassinolide synthase [Arabidopsis thaliana], encoded by CYP85A2 (At3g30180)

Genes (9): DET2, CYP90B1, CYP90A1, SAX1, CYP90D1, CYP90C1, CYP85A2, CYP85A1, CYP85A3

Identifier: PWY-2582
Synonyms: brassinosteroid biosynthesis - C-22 oxidation branch
Pathway class: Brassinosteroid Biosynthesis
Part of: superpathway of C28 brassinosteroid biosynthesis
Linked pathways: 6-deoxotyphasterol -> brassinolide biosynthesis I
Expected taxonomic range: Embryophyta
References: PMID 11489171, 15012241, 10377996, 12376657, 14502988, 16460510, 10982435, 17138693

Summary:
Brassinosteroids are steroidal hormones that regulate the growth and development of plants. Brassinosteroids are C27, C28 and C29 steroids depending on their C-24 alkyl substituents. More than 50 free, naturally occurring brassinosteroids have been identified in plants, of which brassinolide (BL) is the most biologically active C28, and together with its C28 congeners, is distributed widely in the plant kingdom [PMID 15012241]. The biosynthesis pathway of brassinolide was initially elucidated using cultured Catharanthus roseus cells. Extensive metabolic studies suggested parallel-branched brassinolide pathways, namely the early and late C-6 oxidation pathways [PMID 14502988]. It has been proposed that the late C-6 oxidation pathway plays a predominant role in the light, whereas the early C-6 oxidation pathway is dominant in the dark (see brassinosteroid biosynthesis I) [PMID 10982435]. Recent studies suggest that there is a crosstalk between these parallel pathways, implying that they are not totally autonomous. The operation of an early C-22 oxidation branch of the brassinosteroid biosynthetic pathway has also been demonstrated [PMID 12376657].

The existence of this alternative biosynthesis branch has been postulated from the study of the Arabidopsis thaliana sax1 and det2 mutants. This novel bypass pathway is composed of C22-hydroxylated compounds. The sax1 phenotype could be rescued by application of synthetic 22α-hydroxy-campest-4-en-3-one and 22α-hydroxy-5α-campestan-3-one. These compounds have since been detected in planta [PMID 12376657, 11489171]. This C22α-hydroxy pathway seems to be active in the dark as, under those conditions, its compounds can also phenotypically restore dwf4 and det2 [PMID 10377996].

The Arabidopsis DWF4 which encodes a CYP90B1 monooxygenase was subsequently cloned. In vitro kinetic analysis showed that the Km value for campesterol was 9 times lower than that for campestanol, and that the catalytic efficiency (Kcat/Km) for campesterol was 325 times higher than that for campestanol [PMID 16460510]. In Arabidopsis seedlings, the concentration of campesterol was found to be 58 times higher than that of campestanol. Taken together it suggests that campesterol is the major substrate of CYP90B1 and that the C-22 hydroxylation branch is the main route of brassinosteroid biosynthesis in plants (at least in Arabidopsis) [PMID 16460510].

Additional shortcuts by C-23 hydroxylation have also been detected recently [PMID 17138693].
